Pinobanksin biosynthesis

Organism: Oryza sativa
Source: Plant Reactome R-OSA-1119513; GO: flavonoid biosynthetic process (GO:0009813)

Part of: Secondary metabolism

pinobanksin biosynthesis
Developed by Gramene.org

Steps in order:

1. malonyl-CoA+(E)-cinnamoyl-CoA->pinocembrin chalcone+coenzyme A+CO2
(E)-cinnamoyl-CoA is converted into pinocembrin chalcone by enzymatic activity of chalcone synthase.
Equation: 3 Mal-CoA + (E)-cinnamoyl-CoA => pinocembrin chalcone + 3 CO2 + 4 CoA-SH
Compartment: cytosol
Enzyme or catalyst: chalcone synthase (LOC_OS07G11440.1) (CHS2), acyltransferase activity (EC 2.3)
Where:
  Mal-CoA = malonyl-CoA(5-)
  CoA-SH = coenzyme A(4-)
Next: step 2

2. pinocembrin chalcone->(2S)-pinocembrin
Pinocembrin chalcone is converted into (2S)-pinocembrin by enzymatic activity of chalcone isomerase.
Equation: pinocembrin chalcone => (2S)-pinocembrin
Compartment: cytosol
Enzyme or catalyst: chalcone isomerase 3, chalcone isomerase activity (EC 5.5.1.6)
Where:
  chalcone isomerase 3 = any of chalcone isomerase 3 (LOC_OS02G21520.1) (Os02g0320300), chalcone isomerase (LOC_Os03g60509.1) (CHI)
Next: step 4, step 3

3. (2S)-pinocembrin+O2+alpha-ketoglutarate->(2R,3R)-pinobanksin+CO2+succinate
(2S)-pinocembrin is converted into (2R,3R)-pinobanksin by enzymatic activity of flavanone-3-hydroxylase.
Equation: (2S)-pinocembrin + O2 + 2OG => (2R,3R)-pinobanksin + CO2 + SUCCA
Compartment: cytosol
Where:
  2OG = 2-oxoglutarate(2-)
  SUCCA = succinate(2-)

4. (2S)-pinocembrin+S-adenosyl-L-methionine->pinostrobin+S-adenosyl-L-homocysteine
Equation: (2S)-pinocembrin + AdoMet => pinostrobin + AdoHcy
Compartment: cytosol
Where:
  AdoMet = S-adenosyl-L-methionine zwitterion
  AdoHcy = S-adenosyl-L-homocysteine zwitterion

Genes (3): CHI, CHS2, Os02g0320300